fa11coa (cpd11432) in ModelSEED biochemistry

formula C38H65N7O17P3S, charge -3, mass 1016.0

Synonyms: Iso-C17:0 CoA  Isoheptadecanoyl-CoA

Formed in:
- ATP + CoA + H+ + fa11 <=> PPi + AMP + fa11coa (rxn05252, EC 6.2.1.3)
- CoA + 2 H+ + 15-methyl-hexa-decanoyl-ACP <=> fa11coa + ACP (rxn05454, EC 2.3.1.0)
Consumed in:
- 0.1 Palmitoyl-CoA + 0.03 strcoa + 0.03 Myristoyl-CoA + 0.01 1ag3p_BS + 0.07 fa11coa + 0.17 fa12coa + 0.01 fa1coa + 0.2 fa3coa + 0.34 fa4coa + 0.05 fa6coa <=> CoA + 0.01 1,2-diacyl-sn-glycerol 3-phosphate (rxn05254, EC 2.3.1.51)
- Glycerol-3-phosphate + 0.1 Palmitoyl-CoA + 0.03 strcoa + 0.03 Myristoyl-CoA + 0.07 fa11coa + 0.17 fa12coa + 0.01 fa1coa + 0.2 fa3coa + 0.34 fa4coa + 0.05 fa6coa <=> CoA + 0.84 H+ + 0.01 1ag3p_BS (rxn05269, EC 2.3.1.15)
- Glycerol-3-phosphate + fa11coa <=> CoA + 1-isoheptadecanoyl-sn-glycerol 3-phosphate (rxn10205, EC 2.3.1.15)
- fa11coa + 1-isoheptadecanoyl-sn-glycerol 3-phosphate <=> CoA + H+ + 1,2-diisoheptadecanoyl-sn-glycerol 3-phosphate (rxn10214, EC 2.3.1.51)